EC 1.5.1.3: dihydrofolate reductase (BRENDA) (part 1 of 34)
Reaction: 5,6,7,8-tetrahydrofolate + NADP+ = 7,8-dihydrofolate + NADPH + H+
Class: Oxidoreductases > Acting on the CH-NH group of donors > With NAD+ or NADP+ as acceptor
Synonyms: 5,6,7,8-tetrahydrofolate: NADP+ oxidoreductase, 7,8-dihydrofolate reductase, bifunctional TS-DHFR, BmDHFR, dehydrogenase, tetrahydrofolate, DFR-TS, DHFR, DHFR type IIIC, DHFR-TS, DHFR2, DHFRL1, DHFRLS, dihydrofolate reductase, dihydrofolate reductase-like, dihydrofolate reductase-thymidylate synthase, dihydrofolate reductase:thymidylate synthase, dihydrofolic acid reductase, dihydrofolic reductase, EC 1.5.1.4, ecDHFR, folA, folA3, folic acid reductase, folic reductase, FolM, hDHFR, hDHFR-1, hDHFR-2, HjDHFR, hvDHFR1, hvDHFR2, LBRM_06_0830, mDHFR, mjDHFR, More, myDHFR, NADPH-dihydrofolate reductase, pcDHFR, ppDHFR, pteridine reductase:dihydrofolate reductase, R-plasmid-encoded dihydrofolate reductase, R67 DHFR, R67 dihydrofolate reductase, reductase, dihydrofolate, S3DHFR, Smdhfr, Smp 175230, spDHFR, svDHFR, tetrahydrofolate dehydrogenase, thymidylate synthase-dihydrofolate reductase, thymidylate synthetase-dihydrofolate reductase, Trimethoprim resistance protein, TS-DHFR
BRENDA pathways: tetrahydrofolate metabolism
KEGG pathways: Folate biosynthesis; One carbon pool by folate; Pyrimidine metabolism
MetaCyc pathways: dTMP de novo biosynthesis (mitochondrial); folate transformations II (plants); folate transformations III (E. coli); pyrimidine deoxyribonucleotides de novo biosynthesis III; tetrahydrofolate biosynthesis I

Protein:
- Escherichia coli, Gallus gallus, Lacticaseibacillus casei, Pigeon, protozoa, Bos taurus, Enterococcus faecium, Sus scrofa, Tequatrovirus T4, Cricetulus griseus, Rattus norvegicus, Mus musculus, Plasmodium falciparum, Escherichia coli B / ATCC 11303, Escherichia coli MB 1428 / B / ATCC 11303, Cricetulus sp., Saccharomyces cerevisiae, Salmonella enterica subsp. enterica serovar Typhimurium, Enterococcus faecalis, Mammalia, Crithidia fasciculata, Strigomonas oncopelti, Enterococcus faecalis R / ATCC 8043, Glycine max, Candida albicans, Drosophila melanogaster, Mycolicibacterium phlei, Lactobacillus leichmannii, Datura inoxia, Daucus carota, Euglena gracilis, Leishmania tropica, Nicotiana plumbaginifolia, Nicotiana tabacum, Oryza sativa, Petunia x hybrida, Pisum sativum, Tetradesmus obliquus, Zea mays, Thermotoga maritima, Homo sapiens, Mycobacterium tuberculosis, Mycobacterium tuberculosis H37Rv, Cryptosporidium hominis, Geobacillus stearothermophilus, Leishmania donovani, Leishmania major, Trypanosoma brucei rhodesiense, Trypanosoma cruzi, Halalkalibacterium halodurans C-125, Pneumocystis carinii, Danio rerio, Stenotrophomonas maltophilia, Toxoplasma gondii, Haloferax volcanii, Plasmodium vivax, Pneumocystis jirovecii, Mycobacterium avium, Staphylococcus aureus, Trypanosoma brucei, [Candida] glabrata, Moritella profunda, Haloarcula japonica, Haloarcula japonica TR-1, Brugia malayi, Moritella yayanosii [Kraut 1987, Freisheim 1984, Hamlin 1990, Roth 1983, Baker 1969, Morrison 1988, Hall 1989, Frieden 1990, Dann 1972, Chello 1972, Bolin 1982, Roth 1986, Reyes 1986, Then 1979, Kaufman 1974, Huennekens 1976, Thibault 1989, Stone 1988, Poe 1972, Gutteridge 1969, Blakley 1961, Erickson 1973, Ratnam 1987, Reddy 1976, Nagelschmidt 1972]
- further papers [Baccanari 1989, Rancourt 1990, Al-Rubeai 1986, Stanley 1971, Mell 1968, Kumar 1980, Peterson 1975, Gupta 1977b, Smith 1979b, Kaufman 1966, Kaufman 1976, Rood 1980, Fan 1997, Delves 1993, Rao 1999, Rao 2000, Cella 1993, Walker 2000, Chitnumsub 2004, Maglia 2003, Zolli-Juran 2003, White 2004, Giladi 2003, Atreya 2004, Cody 2005a]
- further papers [Kamchonwongpaisan 2005, Pucciarelli 2005, Kim 2005, Navarro-Peran 2005, Khabnadideh 2005, Al-Rashood 2006, Redecke 2007, Pu 2005, Ohmae 2005, Wang 2006, Cody 2008a, Tahar 2007, Xu 2007, Parle-McDermott 2007, Japrung 2007, Shibasaki 2008, El-Hamamsy 2007, Meinhold 2008, Maguire 2008, Sun 2007, Kao 2008, Kamchonwongpaisan 2007, Bowman 2007, Thielges 2008, Fossati 2008]
- further papers [da Cunha 2008, Lerner 2007, Fogel 2008a, Navarro-Martinez 2007, Guijon 2007, Gangjee 2008a, Gangjee 2008b, Gloss 2008, Hawkins 2008, Sandefur 2007, Mishra 2007, Ghosh 2008, Cody 2008b, Spina 2008, Wu 2008, Gangjee 2008c, McGuire 2009, Cody 2009b, Srivastava 2008, Gangjee 2009a, Izbicka 2009, Liu 2009, Adane 2009, Adane 2008, Gangjee 2008d]
- further papers [Bolstad 2008, Beierlein 2008, Gangjee 2009b, Leclerc 2010, Kumar 2010, Sanchez-del-Campo 2009, Bag 2010, Gangjee 2010, Ojha 2011, Kao 2010, Murakami 2010, Vanichtanankul 2011, Yokota 2010, Czekster 2011, Liu 2013, Paulsen 2013, Evans 2010, Oyeyemi 2010, Wright 2002, Miyashita 2015, Perez-Abraham 2016, Guo 2013, BRENDA reference 764013, Miyashita 2017, Penhallurick 2021]
- further papers [Al-Wahaibi 2021, Maffucci 2020, Tobias 2018, Carrasco 2018]
- 2 forms; Bos taurus [Baumann 1975]
- 2 forms termed mutant type and wild-type enzyme in a single organism; var. durans; amethopterin-resistant strain; Enterococcus faecium [Nixon 1968]
- 2 forms, not genetically determined isozymes; Neisseria gonorrhoeae [Baccanari 1984]
- 2 forms: I, II; baby hamster kidney cells; Cricetulus sp. [Haenggi 1974]
- L1210 lymphoma cells; Mus musculus [Gauldie 1972]

References:
[Kraut 1987] Kraut, J.; Matthews, D.A. Dihydrofolate reductase (1987), Biol. Macromol. and Assem. (Junak, F. , McPherson, eds. ), 3, 1-71.
[Freisheim 1984] Freisheim, J.H.; Matthews, D.A. The comparative biochemistry of dihydrofolate reductase (1984), Folate Antagonists Ther. Agents (Sirotnak, F. M. , ed. ), 1, 69-131.
[Hamlin 1990] Hamlin, J.L.; Ma, C. The mammalian dihydrofolate reductase locus (1990), Biochim. Biophys. Acta, 1087, 107-125.
[Roth 1983] Roth, B.; Bliss, E.; Beddell, C.R. Inhibitors of dihydrofolate reductase (1983), Top. Mol. Struct. Biol., 3, 363-393.
[Baker 1969] Baker, B.R. Tissue-specific irreversible inhibitors of dihydrofolic reductase (1969), Acc. Chem. Res., 2, 129-136.
[Morrison 1988] Morrison, J.F.; Stone, S.R. Mechanism of the reaction catalyzed by dihydrofolate reductase from Escherichia coli: pH and deuterium isotope effects with NADPH as the variable substrate (1988), Biochemistry, 27, 5499-5506.
[Hall 1989] Hall, J.G.; Frieden, C. Protein fragments as probes in the study of protein folding mechanisms: differential effects of dihydrofolate reductase fragments on the refolding of the intact protein (1989), Proc. Natl. Acad. Sci. USA, 86, 3060-3064.
[Frieden 1990] Frieden, C. Refolding of Escherichia coli dihydrofolate reductase: sequential formation of substrate binding sites (1990), Proc. Natl. Acad. Sci. USA, 87, 4413-4416.
[Dann 1972] Dann, J.G.; Harding, N.G.L.; Newbold, P.C.H.; Whiteley, J.M. Single-step purification of dihydrofolate reductases on pteridine matrices (1972), Biochem. J., 127, 28P-29P.
[Chello 1972] Chello, P.L.; Cashmore, A.R.; Jacobs, S.A.; Bertino, J.R. Improved purification of tetrahydrofolate dehydrogenase from L1210 leukemia by affinity chromatography (1972), Biochim. Biophys. Acta, 268, 30-34.
[Bolin 1982] Bolin, J.T.; Filman, D.J.; Matthews, D.A.; Hamlin, R.C.; Kraut, J. Crystal structures of Escherichia coli and Lactobacillus casei dihydrofolate reductase refined at 1.7 A resolution. I. General features and binding of methotrexate (1982), J. Biol. Chem., 257, 13650-13662.
[Roth 1986] Roth, B. Design of dihydrofolate reductase inhibitors from X-ray crystal structures (1986), Fed. Proc., 45, 2765-2772.
[Reyes 1986] Reyes, P.; Rathod, P.K. Dihydrofolate reductase: a coupled radiometric assay (1986), Methods Enzymol., 122, 360-367.
[Then 1979] Then, R.L. Purification of guanosine triphosphate cyclohydrolase I and dihydrofolate reductase on a dihydrofolate-Sepharose affinity column (1979), Anal. Biochem., 100, 122-128.
[Kaufman 1974] Kaufman, B.T. Methotrexate-agarose in the purification of dihydrofolate reductase (1974), Methods Enzymol., 34, 272-281.
[Gauldie 1972] Gauldie, J.; Hillicoat, B.L. Purification of tetrahydrofolate dehydrogenase by affinity chromatography (1972), Biochim. Biophys. Acta, 268, 35-40.
[Huennekens 1976] Huennekens, F.M.; Vitols, K.S.; Whiteley, J.M.; Neef, V.G. Dihydrofolate reductase (1976), Methods Cancer Res., 13, 199-225.
[Thibault 1989] Thibault, V.; Koen, M.J.; Gready, J.E. Enzymic properties of a new mechanism-based substrate for dihydrofolate reductase (1989), Biochemistry, 28, 6042-6049.
[Stone 1988] Stone, S.R.; Morrison, J.F. Dihydrofolate reductase from Escherichia coli: the kinetic mechanism with NADPH and reduced acetylpyridine adenine dinucleotide phosphate as substrates (1988), Biochemistry, 27, 5493-5499.
[Poe 1972] Poe, M.; Greenfield, N.J.; Hirshfield, J.M.; Williams, M.N.; Hoogsteen, K. Dihydrofolate reductase. Purification and characterization of the enzyme from an amethopterin-resistant mutant of Escherichia coli (1972), Biochemistry, 11, 1023-1030.
[Gutteridge 1969] Gutteridge, W.E.; McCormack, J.J.; Jaffee, J.J. Presence and properties of dihydrofolate reductases within the genus Crithidia (1969), Biochim. Biophys. Acta, 178, 453-458.
[Nixon 1968] Nixon, P.F.; Blakley, R.J. Dihydrofolate reductase of Streptococcus faecium. II. Purification and some properties of two dihydrofolate reductases from the amethopterin-resistant mutant Streptococcus faecium var. durans strain A (1968), J. Biol. Chem., 243, 4722-4731.
[Blakley 1961] Blakley, R.L.; McDougall, B.M. Dihydrofolic reductase from Streptococcus faecalis R (1961), J. Biol. Chem., 236, 1163-1167.
[Erickson 1973] Erickson, J.S.; Mathews, C.K. Dihydrofolate reductases of Escherichia coli and bacteriophage Tr. A spectrofluorometric study (1973), Biochemistry, 12, 372-380.
[Ratnam 1987] Ratnam, S.; Delcamp, T.J.; Hynes, J.B.; Freisheim, J.H. Purification and characterization of dihydrofolate reductase from soybean seedlings (1987), Arch. Biochem. Biophys., 255, 279-289.
[Reddy 1976] Reddy, V.A.; Rao, N.A. Dihydrofolate reductase from soybean seedlings. Characterization of the enzyme purified by affinity chromatography (1976), Arch. Biochem. Biophys., 174, 675-683.
[Nagelschmidt 1972] Nagelschmidt, M.; Jaenicke, L. Dihydrofolate reductase from bakers yeast. Purification and properties (1972), Hoppe-Seyler's Z. Physiol. Chem., 353, 773-781.
[Baccanari 1989] Baccanari, D.P.; Tansik, R.L.; Joyner, S.S.; Fling, M.E.; Smith, P.L. Characterization of Candida albicans dihydrofolate reductase (1989), J. Biol. Chem., 264, 1100-1107.
[Rancourt 1990] Rancourt, S.L.; Walker, V.K. The purification of dihydrofolate reductase from Drosophila melanogaster (1990), Biochim. Biophys. Acta, 1039, 261-268.
[Baccanari 1984] Baccanari, D.P.; Tansik, R.L.; Paterson, S.J.; Stone, D. Characterization and amino acid sequence of Neisseria gonorrhoeae dihydrofolate reductase (1984), J. Biol. Chem., 259, 12291-12298.
[Al-Rubeai 1986] Al-Rubeai, M.; Dale, J.W. Purification and characterization of dihydrofolate reductase from Mycobacterium phlei (1986), Biochem. J., 235, 301-303.
[Haenggi 1974] Haenggi, U.J.; Littlefield, J.W. Isolation and characterization of the multiple forms of dihydrofolate reductase from methotrexate-resistant hamster cells (1974), J. Biol. Chem., 249, 1390-1397.
[Stanley 1971] Stanley, B.G.; Neal, G.E.; Williams, D.C. Dihydrofolic reductase (5,6,7,8-tetrahydrofolate:NADP oxidoreductase, EC 1.5.1.3) (1971), Methods Enzymol., 18B, 775-779.
[Mell 1968] Mell, G.P.; Whiteley, J.M.; Huennekens, F.M. Purification of dihydrofolate reductase via amethopterin-aminoethyl starch (1968), J. Biol. Chem., 243, 6074-6075.
[Kumar 1980] Kumar, A.A.; Blankenship, D.T.; Kaufman, B.T.; Freisheim, J.H. Primary structure of chicken liver dihydrofolate reductase (1980), Biochemistry, 19, 667-678.
[Peterson 1975] Peterson, D.L.; Gleisner, J.M.; Blakley, R.L. Bovine liver dihydrofolate reductase: purification and properties of the enzyme (1975), Biochemistry, 14, 5261-5267.
[Baumann 1975] Baumann, H.; Wilson, K.L. Dihydrofolate reductase from bovine liver. Enzymatic and structural properties (1975), Eur. J. Biochem., 60, 9-15.
[Gupta 1977b] Gupta, S.V.; Greenfield, N.J.; Poe, M.; Makulu, D.R.; Williams, M.N.; Moroson, B.A.; Bertino, J.R. Dihydrofolate reductase from a resistant subline of the L1210 lymphoma. Purification by affinity chromatography and ultraviolet difference spectrophotometric and circular dichroic studies (1977), Biochemistry, 16, 3073-3079.
[Smith 1979b] Smith, S.L.; Patrick, P.; Stone, D.; Phillips, A.W.; Burchall, J.J. Porcine liver dihydrofolate reductase. Purification, properties, and amino acid sequence (1979), J. Biol. Chem., 254, 11475-11484.
[Kaufman 1966] Kaufman, B.T.; Gardiner, R.C. Studies on dihydrofolic reductase. I. Purification and properties of dihydrofolic reductase from chicken liver (1966), J. Biol. Chem., 241, 1319-1328.
[Kaufman 1976] Kaufman, B.T.; Kemerer, V.F. Purification and characterization of beef liver dihydrofolate reductase (1976), Arch. Biochem. Biophys., 172, 289-300.
[Rood 1980] Rood, J.I.; Laird, A.J.; Williams, J.W. Cloning of the Escherichia coli K-12 dihydrofolate reductase gene following mu-mediated transposition (1980), Gene, 8, 255-265.
[Fan 1997] Fan, Y.X.; Wang, B.; Jing, G.Z. Soluble expression in Escherichia coli, one-step purification, and characterization of Chinese hamster dihydrofolate reductase (1997), Protein Expr. Purif., 9, 246-252.
[Delves 1993] Delves, C.J.; Ballantine, S.P.; Tansik, R.L.; Baccanari, D.P.; Stammers, D.K. Refolding of recombinant Pneumocystis carinii dihydrofolate reductase and characterization of the enzyme (1993), Protein Expr. Purif., 4, 16-23.
[Rao 1999] Rao, K.N.; Venkatachalam, S.R. Dihydrofolate reductase and cell growth activity inhibition by the beta-carboline-benzoquinolizidine plant alkaloid deoxytubulosine from Alangium lamarckii: its potential as an antimicrobial and anticancer agent (1999), Bioorg. Med. Chem., 7, 1105-1110.
[Rao 2000] Rao, K.N. Purification and characterization of dihydrofolate reductase from Lactobacillus leichmannii (2000), Indian J. Biochem. Biophys., 37, 121-129.
[Cella 1993] Cella, R.; Parisi, B. Dihydrofolate reductase and thymidylate synthase in plants: An open problem (1993), Physiol. Plant., 88, 509-521.
[Walker 2000] Walker, V.K.; Tyshenko, M.G.; Kuiper, M.J.; Dargar, R.V.; Yuhas, D.A.; Cruickshank, P.A.; Chaguturu, R. Tobacco budworm dihydrofolate reductase is a promising target for insecticide discovery (2000), Eur. J. Biochem., 267, 394-402.
[Chitnumsub 2004] Chitnumsub, P.; Yuvaniyama, J.; Vanichtanankul, J.; Kamchonwongpaisan, S.; Walkinshaw, M.D.; Yuthavong, Y. Characterization, crystallization and preliminary X-ray analysis of bifunctional dihydrofolate reductase-thymidylate synthase from Plasmodium falciparum (2004), Acta Crystallogr. Sect. D, 60, 780-783.
[Maglia 2003] Maglia, G.; Javed, M.H.; Allemann, R.K. Hydride transfer during catalysis by dihydrofolate reductase from Thermotoga maritima (2003), Biochem. J., 374, 529-535.
[Zolli-Juran 2003] Zolli-Juran, M.; Cechetto, J.D.; Hartlen, R.; Daigle, D.M.; Brown, E.D. High throughput screening identifies novel inhibitors of Escherichia coli dihydrofolate reductase that are competitive with dihydrofolate (2003), Bioorg. Med. Chem. Lett., 13, 2493-2496.
[White 2004] White, E.L.; Ross, L.J.; Cunningham, A.; Escuyer, V. Cloning, expression, and characterization of Mycobacterium tuberculosis dihydrofolate reductase (2004), FEMS Microbiol. Lett., 232, 101-105.
[Giladi 2003] Giladi, M.; Altman-Price, N.; Levin, I.; Levy, L.; Mevarech, M. FolM, a new chromosomally encoded dihydrofolate reductase in Escherichia coli (2003), J. Bacteriol., 185, 7015-7018.
[Atreya 2004] Atreya, C.E.; Anderson, K.S. Kinetic characterization of bifunctional thymidylate synthase-dihydrofolate reductase (TS-DHFR) from Cryptosporidium hominis: a paradigm shift for ts activity and channeling behavior (2004), J. Biol. Chem., 279, 18314-18322.
[Cody 2005a] Cody, V.; Luft, J.R.; Pangborn, W. Understanding the role of Leu22 variants in methotrexate resistance: comparison of wild-type and Leu22Arg variant mouse and human dihydrofolate reductase ternary crystal complexes with methotrexate and NADPH (2005), Acta crystallogr. Sect. D, 61, 147-155.
[Kamchonwongpaisan 2005] Kamchonwongpaisan, S.; Vanichtanankul, J.; Tarnchompoo, B.; Yuvaniyama, J.; Taweechai, S.; Yuthavong, Y. Stoichiometric selection of tight-binding inhibitors by wild-type and mutant forms of malarial (Plasmodium falciparum) dihydrofolate reductase (2005), Anal. Chem., 77, 1222-1227.
[Pucciarelli 2005] Pucciarelli, S.; Spina, M.; Montecchia, F.; Lupidi, G.; Eleuteri, A.M.; Fioretti, E.; Angeletti, M. Peroxynitrite-mediated oxidation of the C85S/C152E mutant of dihydrofolate reductase from Escherichia coli: functional and structural effects (2005), Arch. Biochem. Biophys., 434, 221-231.
[Kim 2005] Kim, H.S.; Damo, S.M.; Lee, S.Y.; Wemmer, D.; Klinman, J.P. Structure and hydride transfer mechanism of a moderate thermophilic dihydrofolate reductase from Bacillus stearothermophilus and comparison to its mesophilic and hyperthermophilic homologues (2005), Biochemistry, 44, 11428-11439.
[Navarro-Peran 2005] Navarro-Peran, E.; Cabezas-Herrera, J.; Hiner, A.N.; Sadunishvili, T.; Garcia-Canovas, F.; Rodriguez-Lopez, J.N. Kinetics of the inhibition of bovine liver dihydrofolate reductase by tea catechins: origin of slow-binding inhibition and pH studies (2005), Biochemistry, 44, 7512-7525.
[Khabnadideh 2005] Khabnadideh, S.; Pez, D.; Musso, A.; Brun, R.; Perez, L.M.; Gonzalez-Pacanowska, D.; Gilbert, I.H. Design, synthesis and evaluation of 2,4-diaminoquinazolines as inhibitors of trypanosomal and leishmanial dihydrofolate reductase (2005), Bioorg. Med. Chem., 13, 2637-2649.
[Al-Rashood 2006] Al-Rashood, S.T.; Aboldahab, I.A.; Nagi, M.N.; Abouzeid, L.A.; Abdel-Aziz, A.A.; Abdel-Hamide, S.G.; Youssef, K.M.; Al-Obaid, A.M.; El-Subbagh, H.I. Synthesis, dihydrofolate reductase inhibition, antitumor testing, and molecular modeling study of some new 4(3H)-quinazolinone analogs (2006), Bioorg. Med. Chem., 14, 8608-8621.
[Redecke 2007] Redecke, L.; Brehm, M.A.; Bredehorst, R. Cloning and characterization of dihydrofolate reductase from a facultative alkaliphilic and halotolerant bacillus strain (2007), Extremophiles, 11, 75-83.
[Pu 2005] Pu, J.; Ma, S.; Garcia-Viloca, M.; Gao, J.; Truhlar, D.G.; Kohen, A. Nonperfect synchronization of reaction center rehybridization in the transition state of the hydride transfer catalyzed by dihydrofolate reductase (2005), J. Am. Chem. Soc., 127, 14879-14886.
[Ohmae 2005] Ohmae, E.; Fukumizu, Y.; Iwakura, M.; Gekko, K. Effects of mutation at methionine-42 of Escherichia coli dihydrofolate reductase on stability and function: implication of hydrophobic interactions (2005), J. Biochem., 137, 643-652.
[Wang 2006] Wang, L.; Goodey, N.M.; Benkovic, S.J.; Kohen, A. Coordinated effects of distal mutations on environmentally coupled tunneling in dihydrofolate reductase (2006), Proc. Natl. Acad. Sci. USA, 103, 15753-15758.
[Cody 2008a] Cody, V.; Pace, J.; Rosowsky, A. Structural analysis of a holoenzyme complex of mouse dihydrofolate reductase with NADPH and a ternary complex with the potent and selective inhibitor 2,4-diamino-6-(2-hydroxydibenz[b,f]azepin-5-yl)methylpteridine (2008), Acta Crystallogr. Sect. D, 64, 977-984.
[Tahar 2007] Tahar, R.; Basco, L.K. Molecular epidemiology of malaria in Cameroon. XXVII. Clinical and parasitological response to sulfadoxine-pyrimethamine treatment and Plasmodium falciparum dihydrofolate reductase and dihydropteroate synthase alleles in Cameroonian children (2007), Acta Trop., 103, 81-89.
[Xu 2007] Xu, X.; Gammon, M.D.; Wetmur, J.G.; Rao, M.; Gaudet, M.M.; Teitelbaum, S.L.; Britton, J.A.; Neugut, A.I.; Santella, R.M.; Chen, J. A functional 19-base pair deletion polymorphism of dihydrofolate reductase (DHFR) and risk of breast cancer in multivitamin users (2007), Am. J. Clin. Nutr., 85, 1098-1102.
[Parle-McDermott 2007] Parle-McDermott, A.; Pangilinan, F.; Mills, J.L.; Kirke, P.N.; Gibney, E.R.; Troendle, J.; OLeary, V.B.; Molloy, A.M.; Conley, M.; Scott, J.M.; Brody, L.C. The 19-bp deletion polymorphism in intron-1 of dihydrofolate reductase (DHFR) may decrease rather than increase risk for Spina bifida in the Irish population (2007), Am. J. Med. Genet. A, 143A, 1174-1180.
[Japrung 2007] Japrung, D.; Leartsakulpanich, U.; Chusacultanachai, S.; Yuthavong, Y. Conflicting requirements of Plasmodium falciparum dihydrofolate reductase mutations conferring resistance to pyrimethamine-WR99210 combination (2007), Antimicrob. Agents Chemother., 51, 4356-4360.
[Shibasaki 2008] Shibasaki, S.; Sakata, K.; Ishii, J.; Kondo, A.; Ueda, M. Development of a yeast protein fragment complementation assay (PCA) system using dihydrofolate reductase (DHFR) with specific additives (2008), Appl. Microbiol. Biotechnol., 80, 735-743.
[El-Hamamsy 2007] El-Hamamsy, M.H.; Smith, A.W.; Thompson, A.S.; Threadgill, M.D. Structure-based design, synthesis and preliminary evaluation of selective inhibitors of dihydrofolate reductase from Mycobacterium tuberculosis (2007), Bioorg. Med. Chem., 15, 4552-4576.
[Meinhold 2008] Meinhold, L.; Clement, D.; Tehei, M.; Daniel, R.; Finney, J.L.; Smith, J.C. Protein dynamics and stability: the distribution of atomic fluctuations in thermophilic and mesophilic dihydrofolate reductase derived using elastic incoherent neutron scattering (2008), Biophys. J., 94, 4812-4818.
[Maguire 2008] Maguire, M.; Nield, P.C.; Devling, T.; Jenkins, R.E.; Park, B.K.; Polanski, R.; Vlatkovic, N.; Boyd, M.T. MDM2 regulates dihydrofolate reductase activity through monoubiquitination (2008), Cancer Res., 68, 3232-3242.
[Sun 2007] Sun, S.; Gui, Y.; Wang, Y.; Qian, L.; Jiang, Q.; Liu, D.; Song, H. Effect of dihydrofolate reductase gene knock-down on the expression of heart and neural crest derivatives expressed transcript 2 in zebrafish cardiac development (2007), Chin. Med. J., 120, 1166-1171.
[Kao 2008] Kao, T.T.; Wang, K.C.; Chang, W.N.; Lin, C.Y.; Chen, B.H.; Wu, H.L.; Shi, G.Y.; Tsai, J.N.; Fu, T.F. Characterization and comparative studies of zebrafish and human recombinant dihydrofolate reductases-inhibition by folic acid and polyphenols (2008), Drug Metab. Dispos., 36, 508-516.
[Kamchonwongpaisan 2007] Kamchonwongpaisan, S.; Vanichtanankul, J.; Taweechai, S.; Chitnumsub, P.; Yuthavong, Y. The role of tryptophan-48 in catalysis and binding of inhibitors of Plasmodium falciparum dihydrofolate reductase (2007), Int. J. Parasitol., 37, 787-793.
[Bowman 2007] Bowman, A.L.; Lerner, M.G.; Carlson, H.A. Protein flexibility and species specificity in structure-based drug discovery: dihydrofolate reductase as a test system (2007), J. Am. Chem. Soc., 129, 3634-3640.
[Thielges 2008] Thielges, M.C.; Case, D.A.; Romesberg, F.E. Carbon-deuterium bonds as probes of dihydrofolate reductase (2008), J. Am. Chem. Soc., 130, 6597-6603.
[Fossati 2008] Fossati, E.; Volpato, J.P.; Poulin, L.; Guerrero, V.; Dugas, D.A.; Pelletier, J.N. 2-tier bacterial and in vitro selection of active and methotrexate-resistant variants of human dihydrofolate reductase (2008), J. Biomol. Screen., 13, 504-514.
[da Cunha 2008] da Cunha, E.F.; Ramalho, T.C.; Reynolds, R.C. Binding mode analysis of 2,4-diamino-5-methyl-5-deaza-6-substituted pteridines with Mycobacterium tuberculosis and human dihydrofolate reductases (2008), J. Biomol. Struct. Dyn., 25, 377-385.
[Lerner 2007] Lerner, M.G.; Bowman, A.L.; Carlson, H.A. Incorporating dynamics in E. coli dihydrofolate reductase enhances structure-based drug discovery (2007), J. Chem. Inf. Model., 47, 2358-2365.
[Fogel 2008a] Fogel, G.B.; Cheung, M.; Pittman, E.; Hecht, D. Modeling the inhibition of quadruple mutant Plasmodium falciparum dihydrofolate reductase by pyrimethamine derivatives (2008), J. Comput. Aided Mol. Des., 22, 29-38.
[Navarro-Martinez 2007] Navarro-Martinez, M.D.; Cabezas-Herrera, J.; Garcia-Canovas, F.; Rodriguez-Lopez, J.N. Inhibition of Stenotrophomonas maltophilia dihydrofolate reductase by methotrexate: a single slow-binding process (2007), J. Enzyme Inhib. Med. Chem., 22, 377-382.
[Guijon 2007] Guijon, F.B.; Greulich-Bode, K.; Paraskevas, M.; Baker, P.; Mai, S. Premalignant cervical lesions are characterized by dihydrofolate reductase gene amplification and c-Myc overexpression: possible biomarkers (2007), J. Low. Genit. Tract. Dis., 11, 265-272.
[Gangjee 2008a] Gangjee, A.; Jain, H.D.; Queener, S.F.; Kisliuk, R.L. The effect of 5-alkyl modification on the biological activity of pyrrolo[2,3-d]pyrimidine containing classical and nonclassical antifolates as inhibitors of dihydrofolate reductase and as antitumor and/or antiopportunistic infection agents (2008), J. Med. Chem., 51, 4589-4600.
[Gangjee 2008b] Gangjee, A.; Li, W.; Yang, J.; Kisliuk, R.L. Design, synthesis, and biological evaluation of classical and nonclassical 2-amino-4-oxo-5-substituted-6-methylpyrrolo[3,2-d]pyrimidines as dual thymidylate synthase and dihydrofolate reductase inhibitors (2008), J. Med. Chem., 51, 68-76.
[Gloss 2008] Gloss, L.M.; Topping, T.B.; Binder, A.K.; Lohman, J.R. Kinetic folding of Haloferax volcanii and Escherichia coli dihydrofolate reductases: haloadaptation by unfolded state destabilization at high ionic strength (2008), J. Mol. Biol., 376, 1451-1462.
[Hawkins 2008] Hawkins, V.N.; Auliff, A.; Prajapati, S.K.; Rungsihirunrat, K.; Hapuarachchi, H.C.; Maestre, A.; ONeil, M.T.; Cheng, Q.; Joshi, H.; Na-Bangchang, K.; Sibley, C.H. Multiple origins of resistance-conferring mutations in Plasmodium vivax dihydrofolate reductase (2008), Malar. J., 7, 72.
[Sandefur 2007] Sandefur, C.I.; Wooden, J.M.; Quaye, I.K.; Sirawaraporn, W.; Sibley, C.H. Pyrimethamine-resistant dihydrofolate reductase enzymes of Plasmodium falciparum are not enzymatically compromised in vitro (2007), Mol. Biochem. Parasitol., 154, 1-5.
[Mishra 2007] Mishra, P.J.; Humeniuk, R.; Mishra, P.J.; Longo-Sorbello, G.S.; Banerjee, D.; Bertino, J.R. A miR-24 microRNA binding-site polymorphism in dihydrofolate reductase gene leads to methotrexate resistance (2007), Proc. Natl. Acad. Sci. USA, 104, 13513-13518.
[Ghosh 2008] Ghosh, P.; Cheng, J.; Chou, T.F.; Jia, Y.; Avdulov, S.; Bitterman, P.B.; Polunovsky, V.A.; Wagner, C.R. Expression, purification and characterization of recombinant mouse translation initiation factor eIF4E as a dihydrofolate reductase (DHFR) fusion protein (2008), Protein Expr. Purif., 60, 132-139.
[Cody 2008b] Cody, V.; Mao, Q.; Queener, S.F. Recombinant bovine dihydrofolate reductase produced by mutagenesis and nested PCR of murine dihydrofolate reductase cDNA (2008), Protein Expr. Purif., 62, 104-110.
[Spina 2008] Spina, M.; Cuccioloni, M.; Mozzicafreddo, M.; Montecchia, F.; Pucciarelli, S.; Eleuteri, A.M.; Fioretti, E.; Angeletti, M. Mechanism of inhibition of wt-dihydrofolate reductase from E. coli by tea epigallocatechin-gallate (2008), Proteins, 72, 240-251.
[Wu 2008] Wu, S.C.; Hong, W.W.; Liu, J.H. Short hairpin RNA targeted to dihydrofolate reductase enhances the immunoglobulin G expression in gene-amplified stable Chinese hamster ovary cells (2008), Vaccine, 26, 4969-4974.
[Gangjee 2008c] Gangjee, A.; Qiu, Y.; Li, W.; Kisliuk, R.L. Potent dual thymidylate synthase and dihydrofolate reductase inhibitors: classical and nonclassical 2-amino-4-oxo-5-arylthio-substituted-6-methylthieno[2,3-d]pyrimidine antifolates (2008), J. Med. Chem., 51, 5789-5797.
[McGuire 2009] McGuire, J.J.; Haile, W.H. Metabolism-blocked antifolates as potential anti-rheumatoid arthritis agents: 4-amino-4-deoxy-5,8,10-trideazapteroyl-D,L-4-methyleneglutamic acid (CH-1504) and its analogs (2009), Biochem. Pharmacol., 77, 1161-1172.
[Cody 2009b] Cody, V.; Pace, J.; Makin, J.; Piraino, J.; Queener, S.F.; Rosowsky, A. Correlations of inhibitor kinetics for Pneumocystis jirovecii and human dihydrofolate reductase with structural data for human active site mutant enzyme complexes (dagger) (double dagger) (2009), Biochemistry, 48, 1702-1711.
[Srivastava 2008] Srivastava, V.; Kumar, A.; Mishra, B.N.; Siddiqi, M.I. Molecular docking studies on DMDP derivatives as human DHFR inhibitors (2008), Bioinformation, 3, 180-188.
[Gangjee 2009a] Gangjee, A.; Li, W.; Lin, L.; Zeng, Y.; Ihnat, M.; Warnke, L.A.; Green, D.W.; Cody, V.; Pace, J.; Queener, S.F. Design, synthesis, and X-ray crystal structures of 2,4-diaminofuro[2,3-d]pyrimidines as multireceptor tyrosine kinase and dihydrofolate reductase inhibitors (2009), Bioorg. Med. Chem., 17, 7324-7336.
[Izbicka 2009] Izbicka, E.; Diaz, A.; Streeper, R.; Wick, M.; Campos, D.; Steffen, R.; Saunders, M. Distinct mechanistic activity profile of pralatrexate in comparison to other antifolates in in vitro and in vivo models of human cancers (2009), Cancer Chemother. Pharmacol., 64, 993-999.
[Liu 2009] Liu, J.; Bolstad, D.B.; Smith, A.E.; Priestley, N.D.; Wright, D.L.; Anderson, A.C. Probing the active site of Candida glabrata dihydrofolate reductase with high resolution crystal structures and the synthesis of new inhibitors (2009), Chem. Biol. Drug Des., 73, 62-74.
[Adane 2009] Adane, L.; Patel, D.S.; Bharatam, P.V. Shape- and chemical feature-based 3D-pharmacophore model generation and virtual screening: identification of potential leads for P. falciparum DHFR enzyme inhibition (2009), Chem. Biol. Drug Des., 75, 115-126.
[Adane 2008] Adane, L.; Bharatam, P.V. Modelling and informatics in the analysis of P. falciparum DHFR enzyme inhibitors (2008), Curr. Med. Chem., 15, 1552-1569.
[Gangjee 2008d] Gangjee, A.; Adair, O.O.; Pagley, M.; Queener, S.F. N9-substituted 2,4-diaminoquinazolines: synthesis and biological evaluation of lipophilic inhibitors of Pneumocystis carinii and Toxoplasma gondii dihydrofolate reductase (2008), J. Med. Chem., 51, 6195-6200.
[Bolstad 2008] Bolstad, D.B.; Bolstad, E.S.; Frey, K.M.; Wright, D.L.; Anderson, A.C. Structure-based approach to the development of potent and selective inhibitors of dihydrofolate reductase from Cryptosporidium (2008), J. Med. Chem., 51, 6839-6852.
[Beierlein 2008] Beierlein, J.M.; Frey, K.M.; Bolstad, D.B.; Pelphrey, P.M.; Joska, T.M.; Smith, A.E.; Priestley, N.D.; Wright, D.L.; Anderson, A.C. Synthetic and crystallographic studies of a new inhibitor series targeting Bacillus anthracis dihydrofolate reductase (2008), J. Med. Chem., 51, 7532-7540.
[Gangjee 2009b] Gangjee, A.; Li, W.; Kisliuk, R.L.; Cody, V.; Pace, J.; Piraino, J.; Makin, J. Design, synthesis, and X-ray crystal structure of classical and nonclassical 2-amino-4-oxo-5-substituted-6-ethylthieno[2,3-d]pyrimidines as dual thymidylate synthase and dihydrofolate reductase inhibitors and as potential antitumor agents (2009), J. Med. Chem., 52, 4892-4902.
[Leclerc 2010] Leclerc, G.J.; Mou, C.; Leclerc, G.M.; Mian, A.M.; Barredo, J.C. Histone deacetylase inhibitors induce FPGS mRNA expression and intracellular accumulation of long-chain methotrexate polyglutamates in childhood acute lymphoblastic leukemia: implications for combination therapy (2010), Leukemia, 24, 552-562.
[Kumar 2010] Kumar, M.; Vijayakrishnan, R.; Subba Rao, G. In silico structure-based design of a novel class of potent and selective small peptide inhibitor of Mycobacterium tuberculosis dihydrofolate reductase, a potential target for anti-TB drug discovery (2010), Mol. Divers., 14, 5955-60.
[Sanchez-del-Campo 2009] Sanchez-del-Campo, L.; Tarraga, A.; Montenegro, M.F.; Cabezas-Herrera, J.; Rodriguez-Lopez, J.N. Melanoma activation of 3-o-(3,4,5-trimethoxybenzoyl)-(-)-epicatechin to a potent irreversible inhibitor of dihydrofolate reductase (2009), Mol. Pharm., 6, 883-894.
[Bag 2010] Bag, S.; Tawari, N.R.; Degani, M.S.; Queener, S.F. Design, synthesis, biological evaluation and computational investigation of novel inhibitors of dihydrofolate reductase of opportunistic pathogens (2010), Bioorg. Med. Chem., 18, 3187-3197.
[Gangjee 2010] Gangjee, A.; Jain, H.D.; Phan, J.; Guo, X.; Queener, S.F.; Kisliuk, R.L. 2,4-Diamino-5-methyl-6-substituted arylthio-furo[2,3-d]pyrimidines as novel classical and nonclassical antifolates as potential dual thymidylate synthase and dihydrofolate reductase inhibitors (2010), Bioorg. Med. Chem., 18, 953-961.
[Ojha 2011] Ojha, H.; Gahlot, P.; Tiwari, A.K.; Pathak, M.; Kakkar, R. Quantitative Structure Activity Relationship Study of 2,4,6-Trisubstituted-s-triazine Derivatives as Antimalarial Inhibitors of Plasmodium Falciparum Dihydrofolate Reductase (2011), Chem. Biol. Drug Des., 77, 57-62.
[Kao 2010] Kao, T.T.; Tu, H.C.; Chang, W.N.; Chen, B.H.; Shi, Y.Y.; Chang, T.C.; Fu, T.F. Grape seed extract inhibits the growth and pathogenicity of Staphylococcus aureus by interfering with dihydrofolate reductase activity and folate-mediated one-carbon metabolism (2010), Int. J. Food Microbiol., 141, 17-27.
[Murakami 2010] Murakami, C.; Ohmae, E.; Tate, S.; Gekko, K.; Nakasone, K.; Kato, C. Cloning and characterization of dihydrofolate reductases from deep-sea bacteria (2010), J. Biochem., 147, 591-599.
[Vanichtanankul 2011] Vanichtanankul, J.; Taweechai, S.; Yuvaniyama, J.; Vilaivan, T.; Chitnumsub, P.; Kamchonwongpaisan, S.; Yuthavong, Y. Trypanosomal dihydrofolate reductase reveals natural antifolate resistance (2011), ACS Chem. Biol., 6, 905-911.
[Yokota 2010] Yokota, A.; Takahashi, H.; Takenawa, T.; Arai, M. Probing the roles of conserved arginine-44 of Escherichia coli dihydrofolate reductase in its function and stability by systematic sequence perturbation analysis (2010), Biochem. Biophys. Res. Commun., 391, 1703-1707.
[Czekster 2011] Czekster, C.M.; Vandemeulebroucke, A.; Blanchard, J.S. Kinetic and chemical mechanism of the dihydrofolate reductase from Mycobacterium tuberculosis (2011), Biochemistry, 50, 367-375.
[Liu 2013] Liu, C.T.; Wang, L.; Goodey, N.M.; Hanoian, P.; Benkovic, S.J. Temporally overlapped but uncoupled motions in dihydrofolate reductase catalysis (2013), Biochemistry, 52, 5332-5334.
[Paulsen 2013] Paulsen, J.L.; Viswanathan, K.; Wright, D.L.; Anderson, A.C. Structural analysis of the active sites of dihydrofolate reductase from two species of Candida uncovers ligand-induced conformational changes shared among species (2013), Bioorg. Med. Chem. Lett., 23, 1279-1284.
[Evans 2010] Evans, R.M.; Behiry, E.M.; Tey, L.H.; Guo, J.; Loveridge, E.J.; Allemann, R.K. Catalysis by dihydrofolate reductase from the psychropiezophile Moritella profunda (2010), ChemBioChem, 11, 2010-2017.
[Oyeyemi 2010] Oyeyemi, O.A.; Sours, K.M.; Lee, T.; Resing, K.A.; Ahn, N.G.; Klinman, J.P. Temperature dependence of protein motions in a thermophilic dihydrofolate reductase and its relationship to catalytic efficiency (2010), Proc. Natl. Acad. Sci. USA, 107, 10074-10079.
[Wright 2002] Wright, D.B.; Banks, D.D.; Lohman, J.R.; Hilsenbeck, J.L.; Gloss, L.M. The effect of salts on the activity and stability of Escherichia coli and Haloferax volcanii dihydrofolate reductases (2002), J. Mol. Biol., 323, 327-344.
[Miyashita 2015] Miyashita, Y.; Ohmae, E.; Nakasone, K.; Katayanagi, K. Effects of salt on the structure, stability, and function of a halophilic dihydrofolate reductase from a hyperhalophilic archaeon, Haloarcula japonica strain TR-1 (2015), Extremophiles, 19, 479-493.
[Perez-Abraham 2016] Perez-Abraham, R.; Sanchez, K.; Alfonso, M.; Gubler, U.; Siekierka, J.; Goodey, N. Expression, purification and enzymatic characterization of Brugia malayi dihydrofolate reductase (2016), Protein Expr. Purif., 128, 81-85 .
[Guo 2013] Guo, J.; Loveridge, E.J.; Luk, L.Y.; Allemann, R.K. Effect of dimerization on dihydrofolate reductase catalysis (2013), Biochemistry, 52, 3881-3887 .
[BRENDA reference 764013] BRENDA reference 764013 
[Miyashita 2017] Miyashita, Y.; Ohmae, E.; Ikura, T.; Nakasone, K.; Katayanagi, K. Halophilic mechanism of the enzymatic function of a moderately halophilic dihydrofolate reductase from Haloarcula japonica strain TR-1 (2017), Extremophiles, 21, 591-602 .
[Penhallurick 2021] Penhallurick, R.; Durnal, M.; Harold, A.; Ichiye, T. Adaptations for pressure and temperature in dihydrofolate reductases (2021), Microorganisms, 9, 1706 .
[Al-Wahaibi 2021] Al-Wahaibi, L.H.; Shaik, A.; Elmorsy, M.A.; Abdelbaky, M.S.M.; Garcia-Granda, S.; Thamotharan, S.; Thiruvenkatam, V.; El-Emam, A.A. Structural insights of three 2,4-disubstituted dihydropyrimidine-5-carbonitriles as potential dihydrofolate reductase inhibitors (2021), Molecules, 26, 3286 .
[Maffucci 2020] Maffucci, I.; Laage, D.; Stirnemann, G.; Sterpone, F. Differences in thermal structural changes and melting between mesophilic and thermophilic dihydrofolate reductase enzymes (2020), Phys. Chem. Chem. Phys., 22, 18361-18373 .
[Tobias 2018] Tobias, A.M.; Toska, D.; Lange, K.; Eck, T.; Bhat, R.; Janson, C.A.; Rotella, D.P.; Gubler, U.; Goodey, N.M. Expression, purification, and inhibition profile of dihydrofolate reductase from the filarial nematode Wuchereria bancrofti (2018), PLoS ONE, 13, e0197173 .
[Carrasco 2018] Carrasco, M.P.; Fotoran, W.L.; Cubillos, E.F.G.; Wunderlich, G.; Grotli, M.; Hollfelder, F.; Jackson, V.; King, R.D.; Oliver, S.G. Plasmodium dihydrofolate reductase is a second enzyme target for the antimalarial action of triclosan (2018), Sci. Rep., 8, 1038 .